A compound

Properties
- Formula: C7H17N3
- Exact mass: 143.1422
- Mol weight: 143.23

Reactions
- Spermidine + NAD+ <=> this compound + NADH + H+ (R07477, EC 2.5.1.46)
- this compound + [eIF5A-precursor]-lysine <=> N-(4-Aminobutylidene)-[eIF5A-precursor]-lysine + 1,3-Diaminopropane (R07479, EC 2.5.1.46)

This compound is Dehydrospermidine.
KEGG compound C15853

Cross-references
- PubChem: 47205173
- ChEBI: 48007
- J-GLOBAL: J2.796.582B
